A compound

Properties
- Formula: C4H9NO
- Exact mass: 87.0684
- Mol weight: 87.12

Reactions
- Putrescine + Oxygen + H2O <=> this compound + Ammonia + Hydrogen peroxide (R01151, EC 1.4.3.10, 1.4.3.22)
- Putrescine + 2-Oxoglutarate <=> this compound + L-Glutamate (R01155, EC 2.6.1.29, 2.6.1.82)
- Spermidine + Oxygen + H2O <=> 1,3-Diaminopropane + this compound + Hydrogen peroxide (R01914, EC 1.5.3.14, 1.5.99.6)
- Spermidine + Acceptor + H2O <=> 1,3-Diaminopropane + this compound + Reduced acceptor (R01915, EC 1.5.99.6)
- this compound + NADP+ + H2O <=> 4-Aminobutanoate + NADPH + H+ (R01986, EC 1.2.1.3)
- this compound + NAD+ + H2O <=> 4-Aminobutanoate + NADH + H+ (R02549, EC 1.2.1.19, 1.2.1.3)
- Putrescine + Pyruvate <=> this compound + L-Alanine (R08714, EC 2.6.1.113, 2.6.1.-)

Pathways
- Arginine and proline metabolism (map00330)
- beta-Alanine metabolism (map00410)
- Metabolic pathways (map01100)

This compound is 4-Aminobutyraldehyde.
KEGG compound C00555
Also called: 4-Aminobutanal

Cross-references
- PubChem: 3835
- ChEBI: 17769
- KNApSAcK: C00019656
- J-GLOBAL: J38.531J
